INTU: pathway-derived functional interactions
Reactome functional interaction network. Organism: Homo sapiens.

- INTU acts on [activation] GLI1, GLI2, GLI3, SUFU.
- INTU is functionally linked, without direction, to [same reaction] DYNC2H1, IFT122, IFT172, IFT52, IFT57, IFT88, KIF3A, KIF7, MKS1, OFD1, RPGRIP1L, TTC21B.